SBML model, repository sybila/biodivine-boolean-models: Senescence Associated Secretory Phenotype

Publication: PMID 29206223

Cells and tissues are exposed to stress from numerous sources. Senescence is a protective mechanism that prevents malignant tissue changes and constitutes a fundamental mechanism of aging. It can be accompanied by a senescence associated secretory phenotype (SASP) that causes chronic inflammation. We present a Boolean network model-based gene regulatory network of the SASP, incorporating published gene interaction data. The simulation results describe current biological knowledge. The model predicts different in-silico knockouts that prevent key SASP-mediators, IL-6 and IL-8, from getting activated upon DNA damage. The NF-κB Essential Modulator (NEMO) was the most promising in-silico knockout candidate and we were able to show its importance in the inhibition of IL-6 and IL-8 following DNA-damage in murine dermal fibroblasts in-vitro. We strengthen the speculated regulator function of the NF-κB signaling pathway in the onset and maintenance of the SASP using in-silico and in-vitro approaches. We were able to mechanistically show, that DNA damage mediated SASP triggering of IL-6 and IL-8 is mainly relayed through NF-κB, giving access to possible therapy targets for SASP-accompanied diseases.

Compartments: extracellular; cytosol

Species
- DNAD [extracellular]: symbol S_46; fixed. DNA Damage, Defective Telomeres, etc. This serves as an input signal to any kind of severe DNA damage.
- Hypoxia [extracellular]: symbol S_50; fixed. Exogenous factor describing Hypoxia
- CDK2 [cytosol]: symbol S_1; initial 0; levels 0-1. Protein: Cyclin-dependent kinase 2 Gene: CDK2 UniProt ID: P24941 Gene ID: 1017
- JAK [cytosol]: symbol S_2; initial 0; levels 0-1. Tyrosine-protein kinases
- IL1 [cytosol]: symbol S_3; initial 0; levels 0-1. Interleukin-1
- Akt [cytosol]: symbol S_4; initial 0; levels 0-1. Protein: RAC-alpha serine/threonine-protein kinase Gene: AKT1 UniProt ID: P31749 Gene ID: 207
- SOCS3 [cytosol]: symbol S_5; initial 0; levels 0-1. Protein: Suppressor of cytokine signaling 3 Gene: SOCS3 UniProt ID: O14543 Gene ID: 9021
- CHK2 [cytosol]: symbol S_6; initial 0; levels 0-1. Protein: Serine/threonine-protein kinase Chk2 Gene: CHEK2 UniProt ID: O96017 Gene ID: 11200
- NEMO [cytosol]: symbol S_7; initial 0; levels 0-1. Protein: NF-kappa-B essential modulator Gene: IKBKG UniProt ID: Q9Y6K9 Gene ID: 8517
- IL1R [cytosol]: symbol S_8; initial 0; levels 0-1. Interleukin-1 receptor
- MKK [cytosol]: symbol S_9; initial 0; levels 0-1. MAP kinase kinase
- AP1 [cytosol]: symbol S_10; initial 0; levels 0-1. Activator protein 1 AP1 refers to dimeric transcription factors composed of Jun, Fos, or ATF. In this model, AP1 is a dimeric transcription factor composed of Jun and Fos.
- IkB [cytosol]: symbol S_11; initial 0; levels 0-1. NF-kappa-B inhibitor
- IKK [cytosol]: symbol S_12; initial 0; levels 0-1. Inhibitor of nuclear factor kappa-B kinase Subunits: Inhibitor of nuclear factor kappa-B kinase subunit alpha/Inhibitor of nuclear factor kappa-B kinase subunit beta Gene: CHUK/IKBKB UniProt ID: O15111/O14920 Gene ID: 1147/3551
- cFos [cytosol]: symbol S_13; initial 0; levels 0-1. Protein: Proto-oncogene c-Fos Gene: FOS UniProt ID: P01100 Gene ID: 2353
- JNK [cytosol]: symbol S_14; initial 0; levels 0-1. c-Jun kinases
- STAT3 [cytosol]: symbol S_15; initial 0; levels 0-1. Protein: Signal transducer and activator of transcription 3 Gene: STAT3 UniProt ID: P40763 Gene ID: 6774
- IL8 [cytosol]: symbol S_16; initial 0; levels 0-1. Protein: Interleukin-8 Gene: CXCL8 UniProt ID: P10145 Gene ID: 3576
- MEKK [cytosol]: symbol S_17; initial 0; levels 0-1. Mitogen-activated protein kinase kinase kinase
- E2F [cytosol]: symbol S_18; initial 0; levels 0-1. Transcription factor E2F
- MEK1_2 [cytosol]: symbol S_19; initial 0; levels 0-1. Gene ID: 5604/ 5605 Protein: Dual specificity mitogen-activated protein kinase kinase 1/Dual specificity mitogen-activated protein kinase kinase 2 Gene: MAP2K1/MAP2K2 UniProt ID: Q02750/P36507
- TAK1 [cytosol]: symbol S_20; initial 0; levels 0-1. Protein: Mitogen-activated protein kinase kinase kinase 7 Gene: MAP3K7 UniProt ID: O43318 Gene ID: 6885
- Oncogene [cytosol]: symbol S_21; initial 0; levels 0-1. Oncogene induced senescence
- MKP1 [cytosol]: symbol S_22; initial 0; levels 0-1. Protein: Dual specificity protein phosphatase 1 Gene: DUSP1 UniProt ID: P28562 Gene ID: 1843
- IL6 [cytosol]: symbol S_23; initial 0; levels 0-1. Protein: Interleukin-6 Gene: IL6 UniProt ID: P05231 Gene ID: 3569
- p38 [cytosol]: symbol S_24; initial 0; levels 0-1. p38 MAPK kinases
- Elk1 [cytosol]: symbol S_25; initial 0; levels 0-1. Protein: ETS domain-containing protein Elk-1 Gene: ELK1 UniProt ID: P19419 Gene ID: 2002
- CEBPbeta [cytosol]: symbol S_26; initial 0; levels 0-1. Protein: CCAAT/enhancer-binding protein beta Gene: CEBPB UniProt ID: P17676 Gene ID: 1051
- TAB [cytosol]: symbol S_27; initial 0; levels 0-1. TGF-beta-activated kinases
- cJun [cytosol]: symbol S_28; initial 0; levels 0-1. Protein: Transcription factor AP-1 Gene: JUN UniProt ID: P05412 Gene ID: 3725
- ATM [cytosol]: symbol S_29; initial 0; levels 0-1. Protein: protein kinase ataxia-telangiectasia mutated Gene: ATM UniProt ID: Q13315 Gene ID: 472
- mTOR [cytosol]: symbol S_30; initial 0; levels 0-1. mammalian target of rapamycin Protein: Serine/threonine-protein kinase mTOR Gene: MTOR UniProt ID: P42345 Gene ID: 2475
- p53 [cytosol]: symbol S_31; initial 0; levels 0-1. Protein: Cellular tumor antigen p53 Gene: TP53 UniProt ID: P04637 Gene ID: 7157
- RB  [cytosol]: symbol S_32; initial 0; levels 0-1. hypophosphorylated retinoblastoma protein Protein: Retinoblastoma-associated protein Gene: RB1 UniProt ID: P06400 Gene ID: 5925
- IL6R [cytosol]: symbol S_33; initial 0; levels 0-1. Protein: Interleukin-6 receptor subunit alpha Interleukin-6 receptor Gene: IL6R UniProt ID: P08887 Gene ID: 3570
- GP130 [cytosol]: symbol S_34; initial 0; levels 0-1. Protein: Interleukin-6 receptor subunit beta Gene: IL6ST UniProt ID: P40189 Gene ID: 3572
- p21 [cytosol]: symbol S_35; initial 0; levels 0-1. Protein: Cyclin-dependent kinase inhibitor 1 Gene: CDKN1A UniProt ID: P38936 Gene ID: 1026
- p16INK4 [cytosol]: symbol S_36; initial 0; levels 0-1. Protein: Cyclin-dependent kinase inhibitor 2A Gene: CDKN2A UniProt ID: P42771 Gene ID: 1029
- IRAK [cytosol]: symbol S_37; initial 0; levels 0-1. Interleukin-1 receptor-associated kinases
- MyD88 [cytosol]: symbol S_38; initial 0; levels 0-1. Protein: Myeloid differentiation primary response protein MyD88 Gene: MYD88 UniProt ID: Q99836 Gene ID: 17874
- NIK [cytosol]: symbol S_39; initial 0; levels 0-1. NF-kappaB-inducing kinase Protein: Mitogen-activated protein kinase kinase kinase 14 Gene: MAP3K14 UniProt ID: Q99558 Gene ID: 9606
- CHK1 [cytosol]: symbol S_40; initial 0; levels 0-1. Protein: Serine/threonine-protein kinase Chk1 Gene: CHEK1 UniProt ID: O1475 Gene ID: 1111
- ERK1_2 [cytosol]: symbol S_41; initial 0; levels 0-1. Gene: MAPK3/MAPK1 UniProt ID: P27361/P28482 Protein: Mitogen-activated protein kinase 3/Mitogen-activated protein kinase 1 Gene ID: 5595/5594
- MDM2 [cytosol]: symbol S_42; initial 0; levels 0-1. E3 ubiquitin-protein ligase Mdm2 Gene: MDM2 UniProt ID: Q00987 Gene ID: 4193
- CDK4 [cytosol]: symbol S_43; initial 0; levels 0-1. Protein: Cyclin-dependent kinase 4 Gene: CDK4 UniProt ID: P11802 Gene ID: 1019
- PI3K [cytosol]: symbol S_44; initial 0; levels 0-1. Phosphoinositide 3-kinase
- TRAF6 [cytosol]: symbol S_45; initial 0; levels 0-1. Protein: TNF receptor-associated factor 6 Gene: TRAF6 UniProt ID: Q9Y4K3 Gene ID: 7189
- NFkB [cytosol]: symbol S_47; initial 0; levels 0-1. Nuclear factor NF-kappa-B
- pRB [cytosol]: symbol S_48; initial 0; levels 0-1. hyperphosphorylated retinoblastoma protein Protein: Retinoblastoma-associated protein Gene: RB1 UniProt ID: P06400 Gene ID: 5925
- ATR [cytosol]: symbol S_49; initial 0; levels 0-1. Protein: Serine/threonine-protein kinase ataxia telangiectasia and Rad3-related protein Gene: ATR UniProtID: Q13535 Gene ID: 545
- HIF1 [cytosol]: symbol S_51; initial 0; levels 0-1. Protein: Hypoxia-inducible factor 1-alpha Gene: HIF1A UniProt ID: Q16665 Gene ID: 3091

Logical rules
- CDK2 [cytosol]: level 1 if S_18 = 1 and not (S_35 = 1); otherwise 0
   inputs: p21 [cytosol] (inhibits), E2F [cytosol] (activates)
   E2F activates CDK2.
- JAK [cytosol]: level 1 if S_33 = 1 and not (S_5 = 1); otherwise 0
   inputs: SOCS3 [cytosol] (inhibits), IL6R [cytosol] (activates)
   IL6R activates JAK. SOCS3 inhibits JAK and is dominant to IL6R.
- IL1 [cytosol]: level 1 if S_47 = 1; otherwise 0
   inputs: NFkB [cytosol] (activates)
   NFkB activates IL1.
- Akt [cytosol]: level 1 if S_44 = 1; otherwise 0
   inputs: PI3K [cytosol] (activates)
   PI3K activates Akt.
- SOCS3 [cytosol]: level 1 if S_15 = 1; otherwise 0
   inputs: STAT3 [cytosol] (activates)
   STAT3 activates SOCS3.
- CHK2 [cytosol]: level 1 if S_29 = 1; otherwise 0
   inputs: ATM [cytosol] (activates)
   ATM activates CHK2.
- NEMO [cytosol]: level 1 if S_46 = 1; otherwise 0
   inputs: DNAD [extracellular] (activates)
   DNAD activates NEMO.
- IL1R [cytosol]: level 1 if S_3 = 1; otherwise 0
   inputs: IL1 [cytosol] (activates)
   IL1 activates IL1R.
- MKK [cytosol]: level 1 if S_20 = 1 or S_17 = 1; otherwise 0
   inputs: TAK1 [cytosol] (activates), MEKK [cytosol] (activates)
   MEKK and TAK1 activate MKK.
- AP1 [cytosol]: level 1 if S_28 = 1 and S_13 = 1; otherwise 0
   inputs: cJun [cytosol] (activates), cFos [cytosol] (activates)
   cJun activates AP1 when cFos is active.
- IkB [cytosol]: level 1 if S_47 = 1 and not (S_12 = 1 and S_7 = 1) or S_11 = 1 and not (S_12 = 1 and S_7 = 1); otherwise 0
   inputs: IkB [cytosol] (activates), NFkB [cytosol] (activates), IKK [cytosol] (inhibits), NEMO [cytosol] (activates)
   IkB and NFkB activate IkB. IKK inhibits IkB when NEMO is active and is dominant to IkB and NFkB.
- IKK [cytosol]: level 1 if S_4 = 1 or S_39 = 1 or S_7 = 1; otherwise 0
   inputs: Akt [cytosol] (activates), NEMO [cytosol] (activates), NIK [cytosol] (activates)
   Akt, NEMO, and NIK activates IKK.
- cFos [cytosol]: level 1 if S_15 = 1 or S_25 = 1 or S_24 = 1 or S_14 = 1 or S_26 = 1; otherwise 0
   inputs: CEBPbeta [cytosol] (activates), p38 [cytosol] (activates), JNK [cytosol] (activates), Elk1 [cytosol] (activates), STAT3 [cytosol] (activates)
   CEBPbeta, Elk1, JNK, p38, and STAT3 activate cFos.
- JNK [cytosol]: level 1 if S_9 = 1 and not (S_22 = 1); otherwise 0
   inputs: MKK [cytosol] (activates), MKP1 [cytosol] (inhibits)
   MKK activates JNK. MKP1 inhibits JNK and is dominant to MKK.
- STAT3 [cytosol]: level 1 if S_30 = 1 or S_2 = 1 or S_13 = 1 and S_28 = 1; otherwise 0
   inputs: JAK [cytosol] (activates), mTOR [cytosol] (activates), cFos [cytosol] (activates), cJun [cytosol] (activates)
   mTOR and JAK activate STAT3. cFos activates STAT3 when cJun is active.
- IL8 [cytosol]: level 1 if S_26 = 1 or S_47 = 1 or S_10 = 1; otherwise 0
   inputs: CEBPbeta [cytosol] (activates), NFkB [cytosol] (activates), AP1 [cytosol] (activates)
   AP1, CEBPbeta, and NFkB active IL8.
- MEKK [cytosol]: level 1 if S_45 = 1; otherwise 0
   inputs: TRAF6 [cytosol] (activates)
   TRAF6 activates MEKK.
- E2F [cytosol]: level 1 if S_48 = 1 and not (S_32 = 1) or S_18 = 1 and not (S_32 = 1); otherwise 0
   inputs: E2F [cytosol] (activates), pRB [cytosol] (activates), RB  [cytosol] (inhibits)
   E2F and pRB activate E2F. RB inhibits E2F and is dominant to E2F and pRB.
- MEK1_2 [cytosol]: level 1 if S_34 = 1 and S_23 = 1; otherwise 0
   inputs: GP130 [cytosol] (activates), IL6 [cytosol] (activates)
   GP130 activates MEK1_2 when IL6 is active.
- TAK1 [cytosol]: level 1 if S_45 = 1 or S_27 = 1; otherwise 0
   inputs: TAB [cytosol] (activates), TRAF6 [cytosol] (activates)
   TAB and TRAF6 activate TAK1.
- Oncogene [cytosol]: level 1 if S_23 = 1 or S_16 = 1; otherwise 0
   inputs: IL6 [cytosol] (activates), IL8 [cytosol] (activates)
   IL6 and IL8 activate Oncogene.
- MKP1 [cytosol]: level 1 if S_10 = 1; otherwise 0
   inputs: AP1 [cytosol] (activates)
   AP1 activates MKP1.
- IL6 [cytosol]: level 1 if S_47 = 1 or S_26 = 1 or S_41 = 1; otherwise 0
   inputs: CEBPbeta [cytosol] (activates), NFkB [cytosol] (activates), ERK1_2 [cytosol] (activates)
   CEBPbeta, ERK1_2, and NFkB activate IL6.
- p38 [cytosol]: level 1 if S_9 = 1 and not (S_22 = 1); otherwise 0
   inputs: MKK [cytosol] (activates), MKP1 [cytosol] (inhibits)
   MKK activates p38. MKP1 inhibits p38 and is dominant to MKK.
- Elk1 [cytosol]: level 1 if S_41 = 1; otherwise 0
   inputs: ERK1_2 [cytosol] (activates)
   ERK1_2 activates Elk1.
- CEBPbeta [cytosol]: level 1 if S_25 = 1; otherwise 0
   inputs: Elk1 [cytosol] (activates)
   Elk1 activates CEBPbeta.
- TAB [cytosol]: level 1 if S_45 = 1 or S_37 = 1; otherwise 0
   inputs: TRAF6 [cytosol] (activates), IRAK [cytosol] (activates)
   IRAK and TRAF6 activates TAB.
- cJun [cytosol]: level 1 if S_13 = 1 and (S_26 = 1 or S_24 = 1 or S_41 = 1 or S_14 = 1); otherwise 0
   inputs: CEBPbeta [cytosol] (activates), p38 [cytosol] (activates), cFos [cytosol] (activates), ERK1_2 [cytosol] (activates), JNK [cytosol] (activates)
   cFos activates cJun when CEBPbera, ERK1_2, JNK, or p38 is active.
- ATM [cytosol]: level 1 if S_46 = 1; otherwise 0
   inputs: DNAD [extracellular] (activates)
   DNAD activates ATM.
- mTOR [cytosol]: level 1 if S_4 = 1; otherwise 0
   inputs: Akt [cytosol] (activates)
   Akt activates mTOR.
- p53 [cytosol]: level 1 if S_40 = 1 and not (S_42 = 1) or S_29 = 1 and not (S_42 = 1) or S_6 = 1 and not (S_42 = 1); otherwise 0
   inputs: CHK2 [cytosol] (activates), CHK1 [cytosol] (activates), MDM2 [cytosol] (inhibits), ATM [cytosol] (activates)
   ATM, CHK1, and CHK2 activate p53. MDM2 inhibits p53 and is dominant to ATM, CHK1, and CHK2.
- RB  [cytosol]: level 1 if not (S_1 = 1 or S_43 = 1 or S_48 = 1); otherwise 0
   inputs: CDK2 [cytosol] (inhibits), CDK4 [cytosol] (inhibits), pRB [cytosol] (inhibits)
   CDK2, CDK4, and pRB inhibits RB.
- IL6R [cytosol]: level 1 if S_23 = 1; otherwise 0
   inputs: IL6 [cytosol] (activates)
   IL6 activates IL6R.
- GP130 [cytosol]: level 1 if S_23 = 1; otherwise 0
   inputs: IL6 [cytosol] (activates)
   IL6 activates GP130.
- p21 [cytosol]: level 1 if S_51 = 1 or S_31 = 1; otherwise 0
   inputs: HIF1 [cytosol] (activates), p53 [cytosol] (activates)
   HIF1 and p53 activate p21.
- p16INK4 [cytosol]: level 1 if S_21 = 1 or S_46 = 1; otherwise 0
   inputs: DNAD [extracellular] (activates), Oncogene [cytosol] (activates)
   DNAD and Oncogene activate p16INK4.
- IRAK [cytosol]: level 1 if S_37 = 1 or S_38 = 1 or S_8 = 1; otherwise 0
   inputs: IL1R [cytosol] (activates), IRAK [cytosol] (activates), MyD88 [cytosol] (activates)
   ILR, IRAK, and MyD88 activate IRAK.
- MyD88 [cytosol]: level 1 if S_8 = 1; otherwise 0
   inputs: IL1R [cytosol] (activates)
   IL1R activates MyD88.
- NIK [cytosol]: level 1 if S_20 = 1; otherwise 0
   inputs: TAK1 [cytosol] (activates)
   TAK1 activates NIK
- CHK1 [cytosol]: level 1 if S_49 = 1; otherwise 0
   inputs: ATR [cytosol] (activates)
   ATR activates CHK1.
- ERK1_2 [cytosol]: level 1 if S_19 = 1 and S_23 = 1; otherwise 0
   inputs: IL6 [cytosol] (activates), MEK1_2 [cytosol] (activates)
   MEK1_2 actuvates ERK1_2 when IL6 is active.
- MDM2 [cytosol]: level 1 if S_31 = 1 and not (S_29 = 1); otherwise 0
   inputs: p53 [cytosol] (activates), ATM [cytosol] (inhibits)
   p53 activates MDM2. ATM inhibits p53 and is dominant to MDM2.
- CDK4 [cytosol]: level 1 if not (S_35 = 1 or S_36 = 1); otherwise 0
   inputs: p21 [cytosol] (inhibits), p16INK4 [cytosol] (inhibits)
   p16INK4 inhibits CDK4. p21 inhibits CDK4.
- PI3K [cytosol]: level 1 if S_2 = 1; otherwise 0
   inputs: JAK [cytosol] (activates)
   JAK activates PI3K.
- TRAF6 [cytosol]: level 1 if S_37 = 1; otherwise 0
   inputs: IRAK [cytosol] (activates)
   IRAK activates TRAF6.
- NFkB [cytosol]: level 1 if S_12 = 1 and not (S_11 = 1); otherwise 0
   inputs: IkB [cytosol] (inhibits), IKK [cytosol] (activates)
   IKK activates NFkB. IkB inhibits NFkB and is dominant to IKK.
- pRB [cytosol]: level 1 if S_1 = 1 or S_43 = 1; otherwise 0
   inputs: CDK2 [cytosol] (activates), CDK4 [cytosol] (activates)
   CDK2 and CDK4 activate pRB.
- ATR [cytosol]: level 1 if S_46 = 1; otherwise 0
   inputs: DNAD [extracellular] (activates)
   DNAD activates ATR.
- HIF1 [cytosol]: level 1 if S_50 = 1 and not (S_31 = 1); otherwise 0
   inputs: p53 [cytosol] (inhibits), Hypoxia [extracellular] (activates)
   Hypoxia activates HIF1. p53 inhibits HIF1 and is dominant to Hypoxia.